H2BC26: pathway-derived functional interactions
Reactome functional interaction network. Organism: Homo sapiens.

H2BC26 is acted on by [catalysis] ATF2.